Ganglioside GT1b alpha(d18:1(4E))
=================================

SwissLipids class SLM:000758600.
Synonyms: beta-D-galactosyl-(1->3)-[N-acetyl-alpha-neuraminosyl-(2->6)]-N-acetyl-beta-galactosaminyl-(1->4)-[N-acetyl-alpha-neuraminosyl-(2->8)-N-acetyl-alpha-neuraminosyl-(2->3)]-beta-D-galactosyl-(1->4)-beta-D-glucosyl-(1<->1')-ceramide(d18:1(4E))(3-)
Parent class: beta-D-galactosyl-(1->3)-[N-acetyl-alpha-neuraminosyl-(2->6)]-N-acetyl-beta-galactosaminyl-(1->4)-[N-acetyl-alpha-neuraminosyl-(2->8)-N-acetyl-alpha-neuraminosyl-(2->3)]-beta-D-galactosyl-(1->4)-beta-D-glucosyl-(11')-ceramide(3-)
Formula: C78H127N5O47R
SMILES: [C@@]1(O[C@H]2[C@H]([C@H](O[C@H]([C@@H]2O)O[C@@H]3[C@H](O[C@@H](OC[C@@H]([C@@H](/C=C/CCCCCCCCCCCCC)O)NC(=O)*)[C@@H]([C@H]3O)O)CO)CO)O[C@H]4[C@@H]([C@H]([C@@H](O)[C@H](O4)CO[C@]5(O[C@]([C@@H]([C@H](C5)O)NC(C)=O)([C@@H]([C@@H](CO)O)O)[H])C([O-])=O)O[C@@H]6O[C@@H]([C@@H]([C@@H]([C@H]6O)O)O)CO)NC(C)=O)(O[C@]([C@H](NC(=O)C)[C@H](C1)O)([C@@H]([C@H](O[C@]7(O[C@]([C@@H]([C@H](C7)O)NC(C)=O)([C@@H]([C@@H](CO)O)O)[H])C([O-])=O)CO)O)[H])C([O-])=O
ChEBI: CHEBI:142070
Lipid structures in the class: 85